Relations of Homo sapiens CT47B1 in Comparative Toxicogenomics Database, through Pathway Commons

CT47B1 is affected by Resveratrol [PMID 23557933]; benzo[a]pyrene [PMID 27901495].